A lipid-related gene of Rattus norvegicus (LIPID MAPS Proteome Database).

Summary: sequence specific transcription factor, may regulate positional development along the anterior-posterior axis, may be important for the maintenance and/or development of hindbrain segments [RGD, Feb 2006]
GO function: sequence-specific DNA binding (IEA)
GO process: multicellular organismal development (IEA); regulation of transcription, DNA-templated (IEA); transcription, DNA-templated (IEA)
GO component: nucleus (IEA)
Domains: Homeobox domain; Homeobox, conserved site; Homeodomain-like

Name of this entry: Hoxa1, homeo box A1 (Rattus norvegicus).